Catabolic pathways regulating triglycerides levels in adipocytes
Monoacylglycerol lipase reprograms lipid precursors signaling in liver disease. Matteo Tardelli. World J Gastroenterol. 2020 Jul 7;26(25):3577-3585. PMC7366061, F1

Catabolic pathways regulating triglycerides levels in adipocytes. Adipose triglyceride lipase, hormone sensitive lipase, and monoacylglycerol lipase act on triglycerides in a series of subsequent reactions in order to generate glycerol and fatty acids. Comparative gene identification-58 binds to perilipin facilitating lipolysis, as a known activator of adipose triglyceride lipase. Intermediates of this catabolic pathway may also be re-esterified to phospholipids and triglycerides by the enzymes monoacyglycerol acyltransferases and diacylglycerol acyltransferase. ATGL: Adipose triglyceride lipase; HSL: Hormone sensitive lipase; MGL: Monoacylglycerol lipase; TGs: Triglycerides; FAs: Fatty acids; CGI-58: Comparative gene identification-58; MGAT: Monoacyglycerol acyltransferases; DGAT: Diacylglycerol acyltransferase.
